MNXR96848: Conyferyl alcohol transport via diffusion extracellular to periplasm

Reaction: (E)-coniferol (MNXM880) [side 1] = (E)-coniferol (MNXM880) [side 2]
Mass and charge balanced. Transport between compartments.

The same reaction in each source database:
- BiGG CONFRLtex (Conyferyl alcohol transport via diffusion extracellular to periplasm): Coniferol [periplasm] = Coniferol [extracellular]
- BiGG CONFRLtpp (Conyferyl alcohol transport via diffusion periplasm): Coniferol [cytosol] = Coniferol [periplasm]
- BiGG EX_confrl_e (EX confrl LPAREN e RPAREN): Coniferol [model boundary] = Coniferol [extracellular]
- ModelSEED rxn12793 (conyferyl alcohol transport via diffusion (extracellular to periplasm); CONFRLtex; conyferyl alcohol transport via diffusion): Coniferol [inside] = Coniferol [outside]
- ModelSEED rxn12794 (conyferyl alcohol transport via diffusion ( periplasm); CONFRLtpp; conyferyl alcohol transport via diffusion): Coniferol [outside] = Coniferol [inside]
